The Brassinosteroid Signaling Pathway—New Key Players and Interconnections with Other Signaling Networks Crucial for Plant Development and Stress Tolerance
The Brassinosteroid Signaling Pathway—New Key Players and Interconnections with Other Signaling Networks Crucial for Plant Development and Stress Tolerance. Damian Gruszka. Int J Mol Sci. 2013 May;14(5):8740-8774. PMC3676754, F2a

Model of BR perception and signaling pathway. (a) In the absence of BR, formation of the receptor complex is inhibited by the C-terminal domain (CTD) of BRI1 kinase and by the BKI1 protein. Positive regulators of BR signaling are inactive, whereas the cytoplasmic BIN2 kinase phosphorylates and inactivates transcription factors, what results in their cytoplasmic retention, export for nucleus and degradation. Expression of the BR-responsive genes is repressed; (b) After BR perception by the BRI1 kinase the transmembrane receptor complex is formed and phosphorylation/dephosphorylation cascade is initiated. BIN2 kinase is inhibited, what results in accumulation of active, dephosphorylated forms of transcription factors in the nucleus and stimulation of the expression of BR-responsive genes. The green arrows denote activation, whereas the red arrows denote inhibition; ‘P’ denotes phosphorylation/dephosphorylation, whereas ‘Me’ stands for methylation.

Possible Homo sapiens genes, matched automatically to the figure's text: BIN2, MSBP1, BAK1, PMM2, CTD, YWHAQ, XPO1
